MNXR139674: R09194

Reaction: 5a,11a-Dehydrochlortetracycline + NADPH = 7-chlorotetracycline + NADP(+)
Mass and charge balanced.
Compounds:
- 5a,11a-Dehydrochlortetracycline (MNXM10344; chebi:81649), C22H21ClN2O8, charge 0, SMILES CN(C)[C@@H]1C(O)=C(C(N)=O)C(=O)[C@@]2(O)C(=O)C3=C(C[C@@H]12)[C@](C)(O)C1=C(Cl)C=CC(O)=C1C3=O
- NADPH (MNXM738702; chebi:57783), C21H26N7O17P3, charge -4, SMILES NC(=O)C1=CN([C@@H]2O[C@H](COP(=O)([O-])OP(=O)([O-])OC[C@H]3O[C@@H](N4C=NC5=C4N=CN=C5N)[C@H](OP(=O)([O-])[O-])[C@@H]3O)[C@@H](O)[C@H]2O)C=CC1
- 7-chlorotetracycline (MNXM46525; chebi:133598), C22H22ClN2O8, charge -1, SMILES C[NH+](C)[C@@H]1C([O-])=C(C(N)=O)C(=O)[C@@]2(O)C(O)=C3C(=O)C4=C([O-])C=CC(Cl)=C4[C@@](C)(O)[C@H]3C[C@@H]12
- NADP(+) (MNXM5; chebi:58349), C21H25N7O17P3, charge -3, SMILES NC(=O)C1=CC=C[N+]([C@@H]2O[C@H](COP(=O)([O-])OP(=O)([O-])OC[C@H]3O[C@@H](N4C=NC5=C4N=CN=C5N)[C@H](OP(=O)([O-])[O-])[C@@H]3O)[C@@H](O)[C@H]2O)=C1

The same reaction in each source database:
- ModelSEED rxn16056 (R09194): NADPH + 5a,11a-Dehydrochlortetracycline = NADP + Chlortetracycline
